Text mining of the figure suggests these Homo sapiens genes: MAL, PTS, C5, CIT, CAT, GAB1, CPO

Caption: Overall metabolic pathways for ALA and GABA biosynthesis and transformation/degradation (drawn based on references). Dark green is Puu pathway, and light green is GAD pathway for GABA synthesis. Red is C5 pathway, and orange is C4 pathway for ALA synthesis. Genes abbreviated are as follows: zwf, glucose‐6‐phosphate carboxylase; pgi, glucose‐6‐phosphate isomerase; pfkA, 6‐phosphofructokinase; gapA, glyceraldehyde 3‐phosphate dehydrogenase; pgk, phosphoglycerate kinase; ldhA, L‐lactate dehydrogenase; PDH, pyruvate dehydrogenase complex (E1, E2 and E3 components encoded by aceE, aceF and lpd genes respectively); pta, phosphate acetyltransferase; acsA, acetyl‐CoA synthetase; ackA, acetate kinase; ppc, phosphoenolpyruvate carboxylase; pyc, pyruvate carboxylase; pck, phosphoenolpyruvate carboxykinase; gltA, citrate synthase; sucAB, α‐ketoglutarate dehydrogenase; sucCD, succinyl‐CoA synthetase; sdh, succinate dehydrogenase; mdh, malate dehydrogenase; gdh, glutamate dehydrogenase; hemA, glutamyl‐tRNA reductase (C5 pathway); hemA, ALA synthase (C4 pathway); hemL, glutamate‐1‐semialdehyde aminotransferase; hemB, δ‐aminolevulinic acid dehydratase; rhtA, inner membrane transporter for L‐threonine; GAD (gadA, gadB), glutamate decarboxylase; gabT, γ‐aminobutyric acid transaminase; gabD, succinate semialdehyde dehydrogenase; gabC, Glu/GABA antiporter; speC, L‐ornithine decarboxylase; patA, putrescine transaminase; patD, γ‐aminobutyraldehyde dehydrogenase; gabP, GABA‐specific importer.
Paper: Metabolic engineering of microorganisms for the production of multifunctional non‐protein amino acids: γ‐aminobutyric acid and δ‐aminolevulinic acid. Anping Su, et al. Microb Biotechnol. 2021 Nov;14(6):2279-2290. PMC8601173, F1
Pathway figure: Metabolic engineering of microorganisms for the production of multifunctional non‐protein amino acids: G‐aminobutyric acid and D‐aminolevulinic acid
